Interaction Networks in Yeast Define and Enumerate the Signaling Steps of the Vertebrate Aryl Hydrocarbon Receptor
Interaction Networks in Yeast Define and Enumerate the Signaling Steps of the Vertebrate Aryl Hydrocarbon Receptor. Guang Yao, et al. PLoS Biol. 2004 Mar;2(3):e65. PMC368161, F7

(A) The summary map of AHR–PIN. Functional modules were determined by the overlapped annotations from three experimental layers (domain influence, pharmacology clustering, and localization influence) as well as from network clustering. For each functional module, the main “stacking pattern” of experimental layers is noted in italics. Modifiers initially left outside the single large cluster of the AHR–PIN were assigned to corresponding functional modules by sharing the similar stacking pattern where applicable. See the legend of for the color scheme of the nodes and links.(B) An expanded model of AHR signaling. The AHR signaling pathway is regulated by at least five functional modules that are involved in the control of receptor folding, nuclear translocation, transcriptional activation, receptor level, and a PASB-related nuclear event. Within each functional module, modifers intially enclosed in the single large cluster of the AHR–PIN are highlighted in bold. Known human homologs of the modifiers are noted at the side with a smaller font () . ARNT is dimmed because modifiers were identified in this study from an “ARNT-free” chimeric AHR system. See text for details.

Candidate Homo sapiens genes, from OCR of the figure and alias matching: TWF1, SCO2, GAN, FUS, AHR, ARNT, PAF1, SET
